menadione epoxide
Rattus norvegicus, Comparative Toxicogenomics Database, MeSH C079335

Interactions in context:
- Acetylcysteine inhibits the reaction [menadione epoxide results in increased cleavage of and results in increased activity of CASP3 protein] (PMID 21453688)
- menadione epoxide results in increased cleavage of and results in increased activity of CASP3 protein (PMID 21453688)

Effects on cell and tissue processes:
- menadione epoxide analog results in decreased positive regulation of blood coagulation, in Blood (PMID 25499135)
